Organism: Arabidopsis thaliana
Source: PlantGSEA

Genes (23):
- AKN2 (APS-kinase 2)
- APK (APS kinase)
- AT2G04400 (Aldolase-type TIM barrel family protein)
- AT3G23550 (MATE efflux family protein)
- AT4G24350 (Phosphorylase superfamily protein)
- AT4G36500 (uncharacterized protein)
- AT5G02940 (ion channel POLLUX-like protein, putative (DUF1012))
- AT5G26220 (ChaC-like family protein)
- ATCSLA15 (Nucleotide-diphospho-sugar transferases superfamily protein)
- CLH1 (chlorophyllase 1)
- CYP81D1 (cytochrome p450 81d1)
- CYP83B1 (cytochrome P450, family 83, subfamily B, polypeptide 1)
- CYP94C1 (cytochrome P450, family 94, subfamily C, polypeptide 1)
- DHS1 (3-deoxy-D-arabino-heptulosonate 7-phosphate synthase 1)
- DIN11 (2-oxoglutarate (2OG) and Fe(II)-dependent oxygenase superfamily protein)
- HPL1 (hydroperoxide lyase 1)
- IGMT1 (O-methyltransferase family protein)
- IGMT5 (O-methyltransferase family protein)
- MSRB6 (methionine sulfoxide reductase B6)
- MYC2 (Basic helix-loop-helix (bHLH) DNA-binding family protein)
- NATA1 (Acyl-CoA N-acyltransferases (NAT) superfamily protein)
- NRT1.8 (NITRATE TRANSPORTER 1.8)
- STZ (salt tolerance zinc finger)

Gene list: BETHKE_MEJA-35S-ERF104_UP
Upregulated by MeJA and in 35S::ERF104 (Table S E PubmedID:19416906)
Collection: Literature
